# glycerol-3-phosphate dehydrogenase (aerobic) (Glycerol-3-phosphate dehydrogenase [NAD(P)+], gpsA, UniProt P0A6S7)

Organism: Escherichia coli K-12
EC: 1.1.1.94
Copies in the complex: 2

## Reactions catalysed
Dihydroxyacetone phosphate + Hydrogen Ion + NADPH => NADP + Glycerol 3-phosphate
Glycerol 3-phosphate + Ubiquinone-1 => Dihydroxyacetone phosphate + Ubiquinol-1

## Function
Involved in oxidation-reduction process. sn-glycerol 3-phosphate + NAD(P)(+) = glycerone phosphate + NAD(P)H.